MNXR148124: 3,4-dihydroxy-trans-cinnamate:oxygen 3,4-oxidoreductase (decyclizing)

Reaction: (E)-caffeate + H(+) + O2 = 3-(2-Carboxyethenyl)-cis,cis-muconate
Mass and charge balanced.
Compounds:
- (E)-caffeate (MNXM1370997; chebi:57770), C9H7O4, charge -1, SMILES O=C([O-])/C=C/C1=CC(O)=C(O)C=C1
- H(+) (MNXM1; mnx:PROTON), H, charge 1, SMILES [H+]
- O2 (MNXM735438; chebi:15379), O2, charge 0, SMILES O=O
- 3-(2-Carboxyethenyl)-cis,cis-muconate (MNXM736030; keggC:C04366), C9H8O6, charge 0, SMILES O=C(O)/C=C\C(=C/C(=O)O)\C=C\C(=O)O
EC numbers: 1.13.11.22 (caffeate 3,4-dioxygenase)

The same reaction in each source database:
- KEGG R03365 (3,4-dihydroxy-trans-cinnamate:oxygen 3,4-oxidoreductase (decyclizing)): Caffeate + Oxygen <=> 3-(2-Carboxyethenyl)-cis,cis-muconate
